A biochemical reaction

[Equation]
cis-2,3-Dihydro-2,3-dihydroxybiphenyl + NAD+ <=> Biphenyl-2,3-diol + NADH + H+

[Compounds]
- NAD+ (C00003, C21H28N7O14P2)
- NADH (C00004, C21H29N7O14P2)
- H+ (C00080, H)
- Biphenyl-2,3-diol (C02526, C12H10O2)
- cis-2,3-Dihydro-2,3-dihydroxybiphenyl (C06589, C12H12O2)

[Substrate-product pairs]
- NAD+ / NADH (RC00001)
- Biphenyl-2,3-diol / cis-2,3-Dihydro-2,3-dihydroxybiphenyl (RC00534)

[Pathways]
- Dioxin degradation (map00621)
- Metabolic pathways (map01100)
- Microbial metabolism in diverse environments (map01120)
- Degradation of aromatic compounds (map01220)

[Modules]
- Biphenyl degradation, biphenyl => 2-oxopent-4-enoate + benzoate (M00543)

Name of this reaction: cis-3-phenylcyclohexa-3,5-diene-1,2-diol:NAD+ oxidoreductase
KEGG reaction R05239

[Enzymes]
- cis-2,3-dihydrobiphenyl-2,3-diol dehydrogenase (EC 1.3.1.56)

[Orthologs]
- cis-2,3-dihydrobiphenyl-2,3-diol dehydrogenase (bphB, K08690)

[Cross-references]
- RHEA: 17036
